EC 1.14.19.62: secologanin synthase (BRENDA)
Synonyms: CYP71A1, CYP72A1, CYP72C, cytochrome P450 secologanin synthase, EC 1.3.3.9, secologanin synthase, SLS, synthase, secologanin
KEGG pathways: Biosynthesis of secondary metabolites; Monoterpenoid biosynthesis
MetaCyc pathways: secologanin and strictosidine biosynthesis

Protein in Catharanthus roseus: SLS1 (Q05047) (L.D. Don, line CP3a, Madagascar periwinkle) [Irmler 2000]; studied in [Murata 2005, Guirimand 2011]; SLS2 (U5NDT8) [Duge de Bernonville 2015]
Reaction and mechanism in Catharanthus roseus: loganin + [reduced NADPH-hemoprotein reductase] + O2 = secologanin + [oxidized NADPH-hemoprotein reductase] + 2 H2O (epidermis-specific expression in immature leaves) [Irmler 2000]
Natural substrates and products in Catharanthus roseus: loganin + [reduced NADPH-hemoprotein reductase] + O2 -> secologanin + [oxidized NADPH-hemoprotein reductase] + H2O [Irmler 2000, Guirimand 2011]; loganin + [reduced NADPH-hemoprotein reductase] + O2 -> secologanin + [oxidized NADPH-hemoprotein reductase] + 2 H2O [Duge de Bernonville 2015]; the second secologanin synthase isoform SLS2 produces both secologanin and secoxyloganin [Duge de Bernonville 2015]
Substrates and products in Catharanthus roseus: no substrates: geraniol, nerol, flavonoids, cinnamic acid, lauric acid [Irmler 2000]; loganin but not 7-deoxyloganin substrate for CYP72A1 expressed in Escherichia coli [Irmler 2000]
Cofactors in Catharanthus roseus: cytochrome P450 (CYP71A1) [Guirimand 2011]; cytochrome P450 [Duge de Bernonville 2015]; NADPH-hemoprotein reductase [Duge de Bernonville 2015]
Function in Catharanthus roseus: malfunction (mutant DELTAthSLS fusion protein forms punctuated aggregates in the cytosol in close vicinity with plastids) [Guirimand 2011]; metabolism (the enzyme catalyzes the last step of the monoterpene secoiridoid pathway) [Guirimand 2011]; the enzyme is anchored to the endoplasmic reticulum via a N-teminal helix, thus allowing the production of secologanin on the cytosolic side of the endoplasmic reticulum membrane [Guirimand 2011]; metabolism (the enzyme is important in the monoterpenoid indole alkaloid (MIA) biosynthesis in Catharanthus roseus, subcellular organization of the central steps of the pathway, overview. The ring-opening reaction of loganin in the biosynthesis of secologanin is catalyzed by the fourth P450 of this pathway, secologanin synthase (SLS, CYP72A1). Both isozymes SLS1 and SLS2 not only catalyze the oxidative ring cleavage of loganin to produce secologanin but also perform the oxidation of secologanin into secoxyloganin. SLS1 and SLS2 constitute the third type of P450 from the seco-iridoid pathway performing more than one catalytic reaction. Additional enzymes might convert secoxyloganin back to secologanin, the subcellular compartmentation of secologanin biosynthesis may also limit secoxyloganin formation in planta. Secoxyloganin is an acidic compound derived from secologanin that is no longer able to be condensed with tryptamine by STR in the vacuole, due to the absence of the aldehyde function. If secoxyloganin formation occurs in vivo, the resulting depletion of the secologanin pool is deleterious for the subsequent synthesis of MIAs) [Duge de Bernonville 2015]; consensus transcriptome analysis of Catharanthus roseus, detailed overview [Duge de Bernonville 2015]; physiological function (secologanin synthases (SLS) are P450 enzymes that catalyze an unusual ring-opening reaction of loganin in the biosynthesis of the monoterpenoid indole alkaloids (MIA) precursor secologanin) [Duge de Bernonville 2015]
Localisation in Catharanthus roseus: microsome [Irmler 2000]; endoplasmic reticulum (the enzyme is anchored to the endoplasmic reticulum via a N-teminal helix, thus allowing the production of secologanin on the cytosolic side of the endoplasmic reticulum membrane) [Guirimand 2011]; endoplasmic reticulum (an endoplasmic reticulum-anchored enzyme) [Duge de Bernonville 2015]
Source tissue in Catharanthus roseus: cell suspension culture [Irmler 2000]; epidermal cell (leaf epidermal cells are biosynthetically competent to produce secologanin precursors that are converted via many enzymatic transformations to make 16-methoxytabersonine, which is then transported to cells within Catharanthus leaves to complete the last three or four enzymatic transformations to make vindoline) [Murata 2005]; leaf [Murata 2005, Guirimand 2011]; epidermis (epidermis-specific expression of SLS) [Guirimand 2011]; RT-PCR tissue expression analysis, overview [Guirimand 2011]; seedling [Guirimand 2011]; SLS2 might be the prominent isoform of secologanin biosynthesis in the aerial parts of the plant [Duge de Bernonville 2015]
pH optimum in Catharanthus roseus: 7.5 (assay at) [Duge de Bernonville 2015]
Temperature optimum in Catharanthus roseus: 30 °C (assay at) [Duge de Bernonville 2015]
Cloning in Catharanthus roseus: expression of SLS-GFP fusion protein in Catharanthus roseus cells show localization to the endoplasmic reticulum membranes [Guirimand 2011]; gene CYP72C, DNA and amino acid sequence determination and analysis, sequence comparisons, transcriptome analysis, real-time PCR expression analysis [Duge de Bernonville 2015]
Application in Catharanthus roseus: involved in vindoline biosynthesis [Murata 2005]
Names used in Catharanthus roseus: CYP72A1 (member of the P450 family CYP72) [Irmler 2000]; CYP71A1 [Guirimand 2011]; cytochrome P450 secologanin synthase [Guirimand 2011]; SLS [Guirimand 2011, Duge de Bernonville 2015]; CYP72C [Duge de Bernonville 2015]

Protein in Lonicera japonica: studied in [Yamamoto 1999, Yamamoto 2000]
Reaction and mechanism in Lonicera japonica: loganin + [reduced NADPH-hemoprotein reductase] + O2 = secologanin + [oxidized NADPH-hemoprotein reductase] + 2 H2O (constitutive enzyme) [Yamamoto 1999]; loganin + [reduced NADPH-hemoprotein reductase] + O2 = secologanin + [oxidized NADPH-hemoprotein reductase] + 2 H2O (enzyme belongs to the group of cytochrome P450 monooxygenases) [Yamamoto 2000]
Natural substrates and products in Lonicera japonica: loganin + [reduced NADPH-hemoprotein reductase] + O2 -> secologanin + [oxidized NADPH-hemoprotein reductase] + H2O [Yamamoto 1999, Yamamoto 2000]
Substrates and products in Lonicera japonica: no substrate: geraniol [Yamamoto 1999]; loganin + [reduced NADPH-hemoprotein reductase] + O2 -> secologanin + [oxidized NADPH-hemoprotein reductase] + H2O (requires molecular oxygen for oxidative cleavage of the carbon-carbon bond) [Yamamoto 2000]; no substrates: loganic acid, 10-hydroxyloganin, 7-epiloganin, 7-dehydrologanin, 7-dehydrologanic acid, 8-epiloganin, verbenalin [Yamamoto 2000]
Inhibitors (-) in Lonicera japonica: Ancymidol (complete inhibition) [Yamamoto 2000]; carbon monoxide (inhibition by CO and O2 in the ratio 9 to 1 in the dark, can be reversed by illumination with white light) [Yamamoto 2000]; cytochrome c (partial inhibition) [Yamamoto 2000]; Metyrapone (partial inhibition) [Yamamoto 2000]; miconazole (partial inhibition) [Yamamoto 2000]
Localisation in Lonicera japonica: microsome (membrane-associated enzyme) [Yamamoto 2000]
Source tissue in Lonicera japonica: cell suspension culture (8-days-old cultured cells) [Yamamoto 1999]; cell suspension culture (10-days-old cultured cells) [Yamamoto 2000]
pH optimum in Lonicera japonica: 7.5 [Yamamoto 2000]
Temperature optimum in Lonicera japonica: 30 °C (enzyme assay) [Yamamoto 2000]

References:
[Yamamoto 1999] Yamamoto, H.; Katano, N.; Ooi, A.; Inoue, K. Transformation of loganin and 7-deoxyloganin into secologanin by Lonicera japonica cell suspension cultures (1999), Phytochemistry, 50, 417-422.
[Yamamoto 2000] Yamamoto, H.; Katano, N.; Ooi, A.; Inoue, K. Secologanin synthase which catalyzes the oxidative cleavage of loganin into secologanin is a cytochrome P450 (2000), Phytochemistry, 53, 7-12.
[Irmler 2000] Irmler, S.; Schroder, G.; St-Pierre, B.; Crouch, N.P.; Hotze, M.; Schmidt, J.; Strack, D.; Matern, U.; Schroder, J. Indole alkaloid biosynthesis in Catharanthus roseus: new enzyme activities and identification of cytochrome P450 CYP72A1 as secologanin synthase (2000), Plant J., 24, 797-804.
[Murata 2005] Murata, J.; De Luca, V. localization of tabersonine 16-hydroxylase and 16-OH tabersonine-16-O-methyltransferase to leaf epidermal cells defines them as a major site of precursor biosynthesis in the vindoline pathway in Catharanthus roseus (2005), Plant J., 44, 581-594.
[Guirimand 2011] Guirimand, G.; Guihur, A.; Ginis, O.; Poutrain, P.; Hericourt, F.; Oudin, A.; Lanoue, A.; St-Pierre, B.; Burlat, V.; Courdavault, V. The subcellular organization of strictosidine biosynthesis in Catharanthus roseus epidermis highlights several trans-tonoplast translocations of intermediate metabolites (2011), FEBS J., 278, 749-763.
[Duge de Bernonville 2015] Duge de Bernonville, T.; Foureau, E.; Parage, C.; Lanoue, A.; Clastre, M.; Londono, M.A.; Oudin, A.; Houille, B.; Papon, N.; Besseau, S.; Glevarec, G.; Atehortua, L.; Giglioli-Guivarch, N.; St-Pierre, B.; De Luca, V.; O'Connor, S.E.; Courdavault, V. Characterization of a second secologanin synthase isoform producing both secologanin and secoxyloganin allows enhanced de novo assembly of a Catharanthus roseus transcriptome (2015), BMC Genomics, 16, 619 .